Regulon: Rex regulon
Organism: Acidothermus cellulolyticus 11B
Source: RegPrecise 3
Regulator type: Transcription factor
Regulation mode: repressor
Size: 22 genes in 3 operons
Method: comparative genomics reconstruction; positions are relative to the first gene's start codon
Biological process: Energy metabolism
Effector: NADH
Regulator family: Rex
Regulator locus tag: Acel_0239
Regulog: Rex - Frankineae/Propionibacterineae/Pseudonocardiaceae

Regulated operons:
Operon whiB
  Site: TCGTGAAACTATTCACAA at -158 (score 5.6)
  whiB (Acel_0560): WhiB-family transcriptional regulator involved in differentiation and sporulation
Operon COG0644-nuoA-nuoB-nuoC-nuoD-nuoE-nuoF-nuoG-nuoH-nuoI-nuoJ-nuoK-nuoL-nuoM-nuoN-COG0142
  Site: TCGTGAAGAATTTCACAA at -61 (score 5.6)
  COG0644 (Acel_0266): Putative NAD-dependent reductase, COG0644
  nuoA (Acel_0267): NADH ubiquinone oxidoreductase chain A (EC 1.6.5.3)
  nuoB (Acel_0268): NADH-ubiquinone oxidoreductase chain B (EC 1.6.5.3)
  nuoC (Acel_0269): NADH-ubiquinone oxidoreductase chain C (EC 1.6.5.3)
  nuoD (Acel_0270): NADH-ubiquinone oxidoreductase chain D (EC 1.6.5.3)
  nuoE (Acel_0271): NADH-ubiquinone oxidoreductase chain E (EC 1.6.5.3)
  nuoF (Acel_0272): NADH-ubiquinone oxidoreductase chain F (EC 1.6.5.3)
  nuoG (Acel_0273): NADH-ubiquinone oxidoreductase chain G (EC 1.6.5.3)
  nuoH (Acel_0274): NADH-ubiquinone oxidoreductase chain H (EC 1.6.5.3)
  nuoI (Acel_0275): NADH-ubiquinone oxidoreductase chain I (EC 1.6.5.3)
  nuoJ (Acel_0276): NADH-ubiquinone oxidoreductase chain J (EC 1.6.5.3)
  nuoK (Acel_0277): NADH-ubiquinone oxidoreductase chain K (EC 1.6.5.3)
  nuoL (Acel_0278): NADH-ubiquinone oxidoreductase chain L (EC 1.6.5.3)
  nuoM (Acel_0279): NADH-ubiquinone oxidoreductase chain M (EC 1.6.5.3)
  nuoN (Acel_0280): NADH-ubiquinone oxidoreductase chain N (EC 1.6.5.3)
  COG0142 (Acel_0281): Octaprenyl-diphosphate synthase (EC 2.5.1.-) / Dimethylallyltransferase (EC 2.5.1.1) / Geranyltranstransferase (farnesyldiphosphate synthase) (EC 2.5.1.10) / Geranylgeranyl pyrophosphate synthetase (EC 2.5.1.29)
Operon rex-hemA-hemC-hemD-hemB
  Site: TTGTGCGTGCGTTCACAA at -59 (score 5.6)
  rex (Acel_0239): Redox-sensitive transcriptional regulator Rex
  hemA (Acel_0238): Glutamyl-tRNA reductase (EC 1.2.1.70)
  hemC (Acel_0237): Porphobilinogen deaminase (EC 2.5.1.61)
  hemD (Acel_0236): Uroporphyrinogen-III methyltransferase (EC 2.1.1.107) / Uroporphyrinogen-III synthase (EC 4.2.1.75)
  hemB (Acel_0235): Porphobilinogen synthase (EC 4.2.1.24)
